A compound

## Properties
Formula: C21H24N2O4
Exact mass: 368.1736
Mol weight: 368.43

## Reactions
Lochnericine <=> this compound (R05867)
Tabersonine <=> this compound (R05868)
19-Hydroxytabersonine <=> this compound (R05871)

## Pathways
Indole alkaloid biosynthesis (map00901)

## Classification
Phytochemical compounds > Alkaloids > Alkaloids derived from tryptophan and anthranilic acid > Indole alkaloids

The compound described above: Horhammericine
KEGG compound C11677

## Cross-references
PubChem: 13842
KNApSAcK: C00024500
J-GLOBAL: J2.489.143G
